Reaction: 2 Co(I)-[methylamine-specific corrinoid protein] (MNXM1090251) + A (MNXM35) + ADP (MNXM40333) + phosphate (MNXM9) = AH2 (MNXM1105763) + 2 Co(II)-[methylamine-specific corrinoid protein] (MNXM1563219) + ATP (MNXM3) + H2O (WATER)
Not balanced or not checked.
Compounds:
- Co(I)-[methylamine-specific corrinoid protein] (MNXM1090251; rheaG:11121)
- A (MNXM35; chebi:13193), H4*, charge 0, SMILES [H][*]([H])([H])[H]
- ADP (MNXM40333; chebi:456216), C10H12N5O10P2, charge -3, SMILES NC1=NC=NC2=C1N=CN2[C@@H]1O[C@H](COP(=O)([O-])OP(=O)([O-])[O-])[C@@H](O)[C@H]1O
- phosphate (MNXM9; chebi:43474), HO4P, charge -2, SMILES [H]OP(=O)([O-])[O-]
- AH2 (MNXM1105763; chebi:17499), H4*, charge 0, SMILES [H][*]([H])([H])[H]
- Co(II)-[methylamine-specific corrinoid protein] (MNXM1563219; rheaG:16918)
- ATP (MNXM3; chebi:30616), C10H12N5O13P3, charge -4, SMILES NC1=NC=NC2=C1N=CN2[C@@H]1O[C@H](COP(=O)([O-])OP(=O)([O-])OP(=O)([O-])[O-])[C@@H](O)[C@H]1O
- H2O (WATER; mnx:WATER), H2O, charge 0, SMILES [H]O[H]

The same reaction in each source database:
- Rhea: 2 Co(II)-[methylamine-specific corrinoid protein] + AH2 + ATP + H2O = 2 Co(I)-[methylamine-specific corrinoid protein] + A + ADP + phosphate + 3 H(+)

Names: [Co(II) methylated amine-specific corrinoid protein] reductase
EC numbers: 1.16.99.1 ([Co(II) methylated amine-specific corrinoid protein] reductase)
Source identifiers: Rhea 65816
MetaNetX MNXR200832
